Reactions and enzymes of one metabolic pathway
- maleylacetoacetate isomerase (EC 5.2.1.2) [Homo sapiens GSTZ1; Mus musculus Gstz1]; maleylpyruvate isomerase (EC 5.2.1.4): 3-Maleylpyruvate = 3-fumarylpyruvate
   note: natural substrates
   ids: KEGG R03868; MetaCyc MALEYLPYRUVATE-ISOMERASE-RXN; BRENDA BR213
- aromatic 2-oxoacid reductase (EC 1.1.1.110); hydroxyphenylpyruvate reductase (EC 1.1.1.237) [Escherichia coli K-12 hcxB]; hydroxypyruvate reductase (EC 1.1.1.81) [Homo sapiens GRHPR; Mus musculus Grhpr; Saccharomyces cerevisiae S288C GOR1; Escherichia coli K-12 ghrA, ghrB; Arabidopsis thaliana HPR2, HPR3]: (R)-3-(4-hydroxyphenyl)lactate + NADP+ = 3-(4-hydroxyphenyl)pyruvate + NADPH + H+
   note: NAD+ (see R03337); natural substrates
   ids: KEGG R03339; MetaCyc 1.1.1.222-RXN; BRENDA BR29263,BS370805
- aromatic 2-oxoacid reductase (EC 1.1.1.110); (R)-4-hydroxyphenyllactate dehydrogenase (EC 1.1.1.222); hydroxyphenylpyruvate reductase (EC 1.1.1.237) [Escherichia coli K-12 hcxB]; D-2-hydroxyacid dehydrogenase (NAD+) (EC 1.1.1.345); malate dehydrogenase (EC 1.1.1.37) [Homo sapiens MDH1, MDH2, PHGDH; Mus musculus Mdh1, Mdh2; Saccharomyces cerevisiae S288C MDH2, MDH1, MDH3; Escherichia coli K-12 mdh; Arabidopsis thaliana MDH1, MDH2, MDH3, At1g53240, At3g15020, At3g47520, PMDH1, PMDH2; Bacillus subtilis subsp. subtilis str. 168 mdh]; diiodophenylpyruvate reductase (EC 1.1.1.96): (R)-3-(4-hydroxyphenyl)lactate + NAD+ = 3-(4-hydroxyphenyl)pyruvate + NADH + H+
   note: NADP+ (see R03339); natural substrates
   ids: KEGG R03337; MetaCyc 1.1.1.222-RXN_WOP,HYDROXYPHENYLPYRUVATE-REDUCTASE-RXN; SABIO-RK 3145; BRENDA BR29263_WOP,BS186997
- succinate-semialdehyde dehydrogenase [NAD(P)+] (EC 1.2.1.16) [Saccharomyces cerevisiae S288C UGA2; Escherichia coli K-12 sad]; succinate-semialdehyde dehydrogenase (NAD+) (EC 1.2.1.24) [Homo sapiens ALDH2, ALDH5A1; Mus musculus Aldh2, Aldh5a1; Escherichia coli K-12 puuC; Arabidopsis thaliana ALDH5F1]; 2,5-dioxovalerate dehydrogenase (EC 1.2.1.26) [Bacillus subtilis subsp. subtilis str. 168 gucD]; succinate-semialdehyde dehydrogenase (NADP+) (EC 1.2.1.79) [Escherichia coli K-12 gabD; Bacillus subtilis subsp. subtilis str. 168 gabD]; aldose reductase (EC 1.1.1.21) [Homo sapiens AKR1B1; Mus musculus Akr1b7, Akr1b8, Akr1b1; Saccharomyces cerevisiae S288C GRE3]: succinate semialdehyde + NADP+ + H2O = succinate + NADPH + H+
   note: NADH (see R00713); natural substrates
   ids: KEGG R00714; MetaCyc RXN0-5293,SUCCSEMIALDDEHYDROG-RXN; SABIO-RK 1086; BRENDA BR29388
- succinate-semialdehyde dehydrogenase [NAD(P)+] (EC 1.2.1.16) [Saccharomyces cerevisiae S288C UGA2; Escherichia coli K-12 sad]; aminobutyraldehyde dehydrogenase (EC 1.2.1.19) [Homo sapiens ALDH1A1, ALDH9A1, ALDH2; Mus musculus Aldh1a1, Aldh9a1, Aldh2; Escherichia coli K-12 patD, puuC; Arabidopsis thaliana ALDH10A8, ALDH10A9]; glycolaldehyde dehydrogenase (EC 1.2.1.21) [Escherichia coli K-12 aldA]; succinate-semialdehyde dehydrogenase (NAD+) (EC 1.2.1.24) [Homo sapiens ALDH2, ALDH5A1; Mus musculus Aldh2, Aldh5a1; Escherichia coli K-12 puuC; Arabidopsis thaliana ALDH5F1]; 2,5-dioxovalerate dehydrogenase (EC 1.2.1.26) [Bacillus subtilis subsp. subtilis str. 168 gucD]; aldehyde dehydrogenase (NAD+) (EC 1.2.1.3) [Homo sapiens ALDH1A1, ALDH1B1, ALDH3A2, ALDH3B2, ALDH7A1, ALDH9A1, ALDH2; Mus musculus Aldh1a1, Aldh1a7, Aldh1b1, Aldh3a2, Aldh3b2, Aldh3b3, Aldh7a1, Aldh9a1, Aldh2; Saccharomyces cerevisiae S288C ALD2, ALD3, HFD1; Arabidopsis thaliana ALDH22A1, ALDH2B4, ALDH2B7, ALDH2C4, ALDH3F1, ALDH3H1, ALDH3I1, ALDH7B4; Bacillus subtilis subsp. subtilis str. 168 ywdH, aldX, dhaS, aldY]; succinate-semialdehyde dehydrogenase (NADP+) (EC 1.2.1.79) [Escherichia coli K-12 gabD; Bacillus subtilis subsp. subtilis str. 168 gabD]; L-glutamate gamma-semialdehyde dehydrogenase (EC 1.2.1.88) [Homo sapiens ALDH4A1; Mus musculus Aldh4a1; Saccharomyces cerevisiae S288C PUT2; Escherichia coli K-12 putA; Arabidopsis thaliana ALDH12A1; Bacillus subtilis subsp. subtilis str. 168 putC, rocA]: succinate semialdehyde + NAD+ + H2O = succinate + NADH + H+
   note: NADP+ (ec 1.2.1.16, see R00714); natural substrates
   ids: KEGG R00713; MetaCyc RXN0-5293_WOP,SUCCINATE-SEMIALDEHYDE-DEHYDROGENASE-RXN; SABIO-RK 1085; BRENDA BR29388_WOP
-  (EC 4.1.2); 4-hydroxy-2-oxoheptanedioate aldolase (EC 4.1.2.52): Succinate semialdehyde + Pyruvate <=> 2,4-Dihydroxyhept-2-enedioate
   note: natural substrates
   ids: KEGG R01647; MetaCyc RXN-14146
- 5-carboxymethyl-2-hydroxymuconic-semialdehyde dehydrogenase (EC 1.2.1.60); no enzyme assigned; 2-hydroxy-4-carboxymuconate semialdehyde hemiacetal dehydrogenase (EC 1.1.1.312): 5-carboxymethyl-2-hydroxymuconate semialdehyde + H2O + NAD+ = 5-carboxymethyl-2-hydroxymuconate + NADH + H+
   note: natural substrates
   ids: KEGG R04418; MetaCyc CHMS-DEHYDROGENASE-RXN; SABIO-RK 4105; BRENDA BR29416
- 2-hydroxy-4-carboxymuconate semialdehyde hemiacetal dehydrogenase (EC 1.1.1.312); 5-carboxymethyl-2-hydroxymuconic-semialdehyde dehydrogenase (EC 1.2.1.60): 5-carboxymethyl-2-hydroxymuconate semialdehyde + H2O + NADP+ = 5-carboxymethyl-2-hydroxymuconate + NADPH
   note: natural substrates
   ids: KEGG R04419; BRENDA BS189284
- dopamine beta-monooxygenase (EC 1.14.17.1) [Homo sapiens DBH; Mus musculus Dbh]: dopamine + 2 ascorbate + O2 = noradrenaline + 2 monodehydroascorbate + H2O
   note: natural substrates
   ids: KEGG R02535; MetaCyc DOPAMINE-BETA-MONOOXYGENASE-RXN; BRENDA BR40401
- 4-chlorophenylacetate 3,4-dioxygenase (EC 1.14.12.9): 4-chlorophenylacetate + NADH + H+ + O2 = 3,4-dihydroxyphenylacetate + chloride + NAD+
   note: natural substrates
   ids: KEGG R03306; MetaCyc 1.14.12.9-RXN; BRENDA BR40438
- tyramine N-methyltransferase (EC 2.1.1.27): S-adenosyl-L-methionine + tyramine = S-adenosyl-L-homocysteine + N-methyltyramine
   note: natural substrates
   ids: KEGG R02384; MetaCyc TYRAMINE-N-METHYLTRANSFERASE-RXN; BRENDA BR40561
- catechol O-methyltransferase (EC 2.1.1.6) [Homo sapiens COMT, TOMT; Mus musculus Comt, Tomt]: epinephrine + S-adenosyl-L-methionine = metanephrine + S-adenosyl-L-homocysteine
   note: natural substrates
   ids: KEGG R02920; MetaCyc RXN-10909; SABIO-RK 2779; BRENDA BS289662
- phenylethanolamine N-methyltransferase (EC 2.1.1.28) [Homo sapiens PNMT; Mus musculus Pnmt]: norepinephrine + S-adenosyl-L-methionine = epinephrine + S-adenosyl-L-homocysteine
   note: natural substrates
   ids: KEGG R02533; MetaCyc RXN66-241; BRENDA BS356026
- catechol O-methyltransferase (EC 2.1.1.6) [Homo sapiens COMT, TOMT; Mus musculus Comt, Tomt]: 3-hydroxytyramine + S-adenosyl-L-methionine = S-adenosyl-L-homocysteine + 3-methoxytyramine
   note: natural substrates
   ids: KEGG R04301; MetaCyc RXN6666-7; BRENDA BS408010
- catechol O-methyltransferase (EC 2.1.1.6) [Homo sapiens COMT, TOMT; Mus musculus Comt, Tomt]: S-Adenosyl-L-methionine + L-Noradrenaline <=> S-Adenosyl-L-homocysteine + L-Normetanephrine
   note: natural substrates
   ids: KEGG R02534; MetaCyc RXN-10906
- catechol O-methyltransferase (EC 2.1.1.6) [Homo sapiens COMT, TOMT; Mus musculus Comt, Tomt]: S-Adenosyl-L-methionine + 3,4-Dihydroxymandelate <=> S-Adenosyl-L-homocysteine + 3-Methoxy-4-hydroxymandelate
   note: natural substrates
   ids: KEGG R04887; MetaCyc RXN-10916
- catechol O-methyltransferase (EC 2.1.1.6) [Homo sapiens COMT, TOMT; Mus musculus Comt, Tomt]: S-Adenosyl-L-methionine + 3,4-Dihydroxyphenylacetate <=> S-Adenosyl-L-homocysteine + Homovanillate
   note: natural substrates
   ids: KEGG R03304; MetaCyc RXN6666-6
-  (EC 2.1.1): N-Methyltyramine + S-Adenosyl-L-methionine <=> Hordenine + S-Adenosyl-L-homocysteine
   note: natural substrates
   ids: KEGG R03943
- catechol O-methyltransferase (EC 2.1.1.6) [Homo sapiens COMT, TOMT; Mus musculus Comt, Tomt]: S-Adenosyl-L-methionine + 3,4-Dihydroxyphenylethyleneglycol <=> S-Adenosyl-L-homocysteine + 3-Methoxy-4-hydroxyphenylethyleneglycol
   note: natural substrates
   ids: KEGG R04881
- rosmarinate synthase (EC 2.3.1.140): caffeoyl-CoA + (R)-3-(3,4-dihydroxyphenyl)lactate = CoA + rosmarinate
   note: natural substrates
   ids: KEGG R03374; MetaCyc RXN-7633; BRENDA BR44001
- tryptophan transaminase (EC 2.6.1.27) [Arabidopsis thaliana ISS1, TAA1, TAR1, TAR2]; dihydroxyphenylalanine transaminase (EC 2.6.1.49); tyrosine transaminase (EC 2.6.1.5) [Homo sapiens TAT; Mus musculus Tat; Arabidopsis thaliana ISS1, TAT]: L-dopa + 2-oxoglutarate = 3,4-dihydroxyphenylpyruvate + L-glutamate
   note: natural substrates
   ids: KEGG R02077; MetaCyc 2.6.1.49-RXN; SABIO-RK 2087; BRENDA BR47392
- aspartate transaminase (EC 2.6.1.1) [Homo sapiens GOT1L1, GOT1, GOT2; Mus musculus Got1l1, Got1, Got2; Saccharomyces cerevisiae S288C AAT2, AAT1; Escherichia coli K-12 aspC; Arabidopsis thaliana ASP1, ASP2, ASP3, ASP4, ASP5, PAT; Bacillus subtilis subsp. subtilis str. 168 aspB, yhdR]; alanine transaminase (EC 2.6.1.2) [Homo sapiens GPT, GPT2; Mus musculus Gpt, Gpt2; Saccharomyces cerevisiae S288C ALT1; Escherichia coli K-12 alaA, alaC; Arabidopsis thaliana ALAAT1, ALAAT2, GGAT1, GGAT2]; diiodotyrosine transaminase (EC 2.6.1.24); tryptophan transaminase (EC 2.6.1.27) [Arabidopsis thaliana ISS1, TAA1, TAR1, TAR2]; 2-aminoadipate transaminase (EC 2.6.1.39) [Homo sapiens AADAT; Mus musculus Aadat; Saccharomyces cerevisiae S288C ARO8]; branched-chain-amino-acid transaminase (EC 2.6.1.42) [Homo sapiens BCAT1, BCAT2; Mus musculus Bcat1, Bcat2; Saccharomyces cerevisiae S288C BAT1, BAT2; Escherichia coli K-12 ilvE; Arabidopsis thaliana BCAT1, BCAT2, BCAT3, BCAT5, BCAT6; Bacillus subtilis subsp. subtilis str. 168 ilvE, ilvK]; dihydroxyphenylalanine transaminase (EC 2.6.1.49); tyrosine transaminase (EC 2.6.1.5) [Homo sapiens TAT; Mus musculus Tat; Arabidopsis thaliana ISS1, TAT]; aromatic-amino-acid transaminase (EC 2.6.1.57) [Saccharomyces cerevisiae S288C ARO8, ARO9; Escherichia coli K-12 tyrB]; kynurenine-oxoglutarate transaminase (EC 2.6.1.7) [Homo sapiens AADAT, GOT2, KYAT1, KYAT3; Mus musculus Aadat, Got2, Kyat1, Kyat3; Saccharomyces cerevisiae S288C ARO9, BNA3]; glutamate-prephenate aminotransferase (EC 2.6.1.79) [Arabidopsis thaliana PAT]; histidinol-phosphate transaminase (EC 2.6.1.9) [Saccharomyces cerevisiae S288C HIS5; Escherichia coli K-12 hisC; Arabidopsis thaliana HISN6A, HISN6B; Bacillus subtilis subsp. subtilis str. 168 hisC]: L-tyrosine + 2-oxoglutarate = 4-hydroxyphenylpyruvate + L-glutamate
   note: natural substrates
   ids: KEGG R00734; MetaCyc TYROSINE-AMINOTRANSFERASE-RXN; SABIO-RK 1097; BRENDA BR47696
- L-dopachrome isomerase (EC 5.3.3.12) [Homo sapiens MIF, DCT; Mus musculus Mif, Dct]: L-dopachrome = 5,6-dihydroxyindole-2-carboxylate
   note: natural substrates
   ids: KEGG R03673; MetaCyc DOPACHROME-DELTA-ISOMERASE-RXN; BRENDA BR48372
-  (EC SPONTANEOUS): L-Dopachrome + 3,4-Dihydroxy-L-phenylalanine <=> 2-Carboxy-2,3-dihydro-5,6-dihydroxyindole + Dopaquinone
   note: spontaneous; natural substrates
   ids: KEGG R03672; MetaCyc RXN-11369
-  (EC SPONTANEOUS): L-Dopachrome <=> 5,6-Dihydroxyindole + CO2
   note: spontaneous; natural substrates
   ids: KEGG R03674; MetaCyc RXN-11403
- aldehyde dehydrogenase (NAD+) (EC 1.2.1.3) [Homo sapiens ALDH1A1, ALDH1B1, ALDH3A2, ALDH3B2, ALDH7A1, ALDH9A1, ALDH2; Mus musculus Aldh1a1, Aldh1a7, Aldh1b1, Aldh3a2, Aldh3b2, Aldh3b3, Aldh7a1, Aldh9a1, Aldh2; Saccharomyces cerevisiae S288C ALD2, ALD3, HFD1; Arabidopsis thaliana ALDH22A1, ALDH2B4, ALDH2B7, ALDH2C4, ALDH3F1, ALDH3H1, ALDH3I1, ALDH7B4; Bacillus subtilis subsp. subtilis str. 168 ywdH, aldX, dhaS, aldY]; aldehyde dehydrogenase [NAD(P)+] (EC 1.2.1.5) [Homo sapiens ALDH3A1, ALDH3B1; Mus musculus Aldh3a1, Aldh3b1; Saccharomyces cerevisiae S288C ALD4]: 3,4-dihydroxymandelic aldehyde + NAD+ + H2O = 3,4-dihydroxymandelate + NADH
   note: see R04883 (NADPH); natural substrates
   ids: KEGG R04882; MetaCyc RXN-10912; SABIO-RK 11478; BRENDA BS231590
- L-glutamate oxidase (EC 1.4.3.11); L-lysine oxidase (EC 1.4.3.14); L-amino-acid oxidase (EC 1.4.3.2) [Homo sapiens IL4I1; Mus musculus Il4i1; Bacillus subtilis subsp. subtilis str. 168 yobN]: L-Tyr + O2 + H2O = 3-(4-hydroxyphenyl)-2-oxopropionic acid + NH3 + H2O2
   note: natural substrates
   ids: KEGG R00729; MetaCyc RXN-12487; SABIO-RK 1092; BRENDA BS258978
-  (EC 1.4.3); primary-amine oxidase (EC 1.4.3.21) [Homo sapiens AOC2, AOC3, MAOA, MAOB; Mus musculus Aoc2, Aoc3, Maoa, Maob; Escherichia coli K-12 tynA; Arabidopsis thaliana At1g31672, AO1, CuAOalpha2, CuAOalpha3, CuAOgamma1, CuAOgamma2, CuAOzeta]; diamine oxidase (EC 1.4.3.22) [Homo sapiens AOC1; Mus musculus Aoc1]; monoamine oxidase (EC 1.4.3.4) [Homo sapiens MAOA, MAOB; Mus musculus Maoa, Maob]; aralkylamine dehydrogenase (azurin) (EC 1.4.9.2): 2-(3,4-dihydroxyphenyl)-ethylamine + H2O + O2 = 3,4-dihydroxyphenylacetaldehyde + NH3 + H2O2
   note: natural substrates
   ids: KEGG R04300; MetaCyc RXN6666-4; SABIO-RK 4000; BRENDA BS259112
-  (EC 2.4.1); phenol beta-glucosyltransferase (EC 2.4.1.35): UDP-glucose + 4-hydroxyphenylethanol = UDP + 4-hydroxyphenylethyl beta-D-glucoside
   note: natural substrates
   ids: KEGG R05083; MetaCyc RXN-12370; BRENDA BS322677
- aldehyde dehydrogenase (NAD+) (EC 1.2.1.3) [Homo sapiens ALDH1A1, ALDH1B1, ALDH3A2, ALDH3B2, ALDH7A1, ALDH9A1, ALDH2; Mus musculus Aldh1a1, Aldh1a7, Aldh1b1, Aldh3a2, Aldh3b2, Aldh3b3, Aldh7a1, Aldh9a1, Aldh2; Saccharomyces cerevisiae S288C ALD2, ALD3, HFD1; Arabidopsis thaliana ALDH22A1, ALDH2B4, ALDH2B7, ALDH2C4, ALDH3F1, ALDH3H1, ALDH3I1, ALDH7B4; Bacillus subtilis subsp. subtilis str. 168 ywdH, aldX, dhaS, aldY]; aldehyde dehydrogenase [NAD(P)+] (EC 1.2.1.5) [Homo sapiens ALDH3A1, ALDH3B1; Mus musculus Aldh3a1, Aldh3b1; Saccharomyces cerevisiae S288C ALD4]: 4-hydroxyphenyl-3-methoxyglycolaldehyde + NAD+ + H2O = 4-hydroxyphenyl-3-methoxyglycolate + NADH
   note: see R04892 (NADPH); natural substrates
   ids: KEGG R04891; MetaCyc RXN-10917; BRENDA BS231531
- tyrosine 3-monooxygenase (EC 1.14.16.2) [Homo sapiens TH; Mus musculus Th]: L-tyrosine + tetrahydrobiopterin + O2 = 3,4-dihydroxy-L-phenylalanine + dihydrobiopterin + H2O
   note: two-step reaction (see R07212+R04734); natural substrates
   ids: KEGG R01815; SABIO-RK 1901; BRENDA BS288194
- 5-oxopent-3-ene-1,2,5-tricarboxylate decarboxylase (EC 4.1.1.68): 5-carboxy-2-oxohept-3-enedioate + H+ = 2-hydroxyhepta-2,4-dienedioate + CO2
   note: natural substrates
   ids: KEGG R04380; BRENDA BS422664
- monoamine oxidase (EC 1.4.3.4) [Homo sapiens MAOA, MAOB; Mus musculus Maoa, Maob]: L-Adrenaline + H2O + Oxygen <=> 3,4-Dihydroxymandelaldehyde + Methylamine + Hydrogen peroxide
   note: natural substrates
   ids: KEGG R02919; MetaCyc RXN-10908
- monoamine oxidase (EC 1.4.3.4) [Homo sapiens MAOA, MAOB; Mus musculus Maoa, Maob]: L-Metanephrine + H2O + Oxygen <=> 3-Methoxy-4-hydroxyphenylglycolaldehyde + Hydrogen peroxide + Methylamine
   note: natural substrates
   ids: KEGG R04894; MetaCyc RXN-10913
-  (EC SPONTANEOUS): Dopaquinone + L-Cysteine <=> Cysteinyldopa
   note: non-enzymatic; natural substrates
   ids: KEGG R08848; MetaCyc RXN-14185
- 2-hydroxymuconate tautomerase (EC 5.3.2.6) [Bacillus subtilis subsp. subtilis str. 168 ywhB];  (EC 5.3.3): 2-Oxohept-3-enedioate <=> 2-Hydroxyhepta-2,4-dienedioate
   note: natural substrates
   ids: KEGG R04134; SABIO-RK 3855
-  (EC 4.2.1): 2-Oxohept-3-enedioate + H2O <=> 2,4-Dihydroxyhept-2-enedioate
   note: natural substrates
   ids: KEGG R04132
- iodide peroxidase (EC 1.11.1.8) [Homo sapiens TPO; Mus musculus Tpo]: 2 3,5-Diiodo-L-tyrosine + Hydrogen peroxide <=> Thyroxine + Dehydroalanine + 2 H2O
   note: thyroid peroxidase, TPO   reaction on thyroglobulin [KO:K10809] (see R08523); natural substrates
   ids: KEGG R03208
- iodide peroxidase (EC 1.11.1.8) [Homo sapiens TPO; Mus musculus Tpo]: 3-Iodo-L-tyrosine + 3,5-Diiodo-L-tyrosine + Hydrogen peroxide <=> Triiodothyronine + Dehydroalanine + 2 H2O
   note: thyroid peroxidase, TPO   reaction on thyroglobulin [KO:K10809] (see R08522); natural substrates
   ids: KEGG R03953
- iodide peroxidase (EC 1.11.1.8) [Homo sapiens TPO; Mus musculus Tpo]: Hydroiodic acid + 3,5-Diiodo-L-tyrosine <=> 3-Iodo-L-tyrosine + Iodine
   note: thyroid peroxidase, TPO   reaction on thyroglobulin [KO:K10809] (see R08521); natural substrates
   ids: KEGG R03973
- 4-hydroxyphenylacetate 3-monooxygenase (EC 1.14.14.9) [Bacillus subtilis subsp. subtilis str. 168 yoaI]: 3-Hydroxyphenylacetate + Oxygen + NADH + H+ <=> 3,4-Dihydroxyphenylacetate + NAD+ + H2O
   note: natural substrates
   ids: KEGG R03299
- iodide peroxidase (EC 1.11.1.8) [Homo sapiens TPO; Mus musculus Tpo]: Hydroiodic acid + 3-Iodo-L-tyrosine <=> Iodine + L-Tyrosine
   note: thyroid peroxidase, TPO   reaction on thyroglobulin [KO:K10809] (see R08520); natural substrates
   ids: KEGG R03539
-  (EC 2.3.1): 4-Hydroxyphenylacetyl-CoA + Glycine <=> p-Hydroxyphenylacetylglycine + CoA
   note: natural substrates
   ids: KEGG R04777
- alcohol dehydrogenase (EC 1.1.1.1) [Homo sapiens ADH1A, ADH1B, ADH1C, ADH6, ADH7, ADH5; Mus musculus Adh1, Adh7, Adh5; Saccharomyces cerevisiae S288C ADH1, ADH2, ADH3, ADH4, ADH5, SFA1; Escherichia coli K-12 yiaY, adhE, adhP, eutG, frmA; Arabidopsis thaliana ADH1, At1g22430, At1g22440, At1g32780, At1g64710, At4g22110, At5g24760, At5g42250, ADH2]: 3,4-Dihydroxyphenylethyleneglycol + NAD+ <=> 3,4-Dihydroxymandelaldehyde + NADH + H+
   note: natural substrates
   ids: KEGG R04880
-  (EC 3.7.1); 3-fumarylpyruvate hydrolase (EC 3.7.1.20); acylpyruvate hydrolase (EC 3.7.1.5) [Homo sapiens FAHD1; Mus musculus Fahd1]; oxaloacetate decarboxylase (EC 4.1.1.112) [Homo sapiens FAHD1; Mus musculus Fahd1; Saccharomyces cerevisiae S288C YER010C; Escherichia coli K-12 eda; Arabidopsis thaliana At3g02770, At5g16450, At5g56260; Bacillus subtilis subsp. subtilis str. 168 yisK]: 3-fumarylpyruvate + H2O = fumarate + pyruvate
   note: natural substrates
   ids: KEGG R01085; MetaCyc RXN-10445,RXN-13372; BRENDA BR50325
- phenylpyruvate tautomerase (EC 5.3.2.1) [Homo sapiens MIF; Mus musculus Mif]; 2-hydroxymuconate tautomerase (EC 5.3.2.6) [Bacillus subtilis subsp. subtilis str. 168 ywhB]: 3-(4-hydroxyphenyl)pyruvate = 2-hydroxy-3-(4-hydroxyphenyl)prop-2-enoate
   note: natural substrates
   ids: KEGG R03342; MetaCyc RXN-19491; SABIO-RK 3150; BRENDA BS1070
- 5-carboxymethyl-2-hydroxymuconate DELTA-isomerase (EC 5.3.3.10): 5-carboxymethyl-2-hydroxymuconate = (3E,5R)-5-carboxy-2-oxohept-3-enedioate
   note: natural substrates
   ids: KEGG R04379; MetaCyc 5.3.3.10-RXN; BRENDA BR244,BS1083
- monoamine oxidase (EC 1.4.3.4) [Homo sapiens MAOA, MAOB; Mus musculus Maoa, Maob]: noradrenaline + H2O + O2 = (2R)-(3,4-dihydroxyphenyl)(hydroxy)acetaldehyde + NH3 + H2O2
   note: natural substrates
   ids: KEGG R02532; MetaCyc RXN-10907; BRENDA BS441782
- 3,4-dihydroxyphenylacetate 2,3-dioxygenase (EC 1.13.11.15): 3,4-dihydroxyphenylacetate + O2 = 2-hydroxy-5-carboxymethylmuconate semialdehyde
   note: natural substrates
   ids: KEGG R03303; MetaCyc 1.13.11.15-RXN; SABIO-RK 3120; BRENDA BR40487
- monoamine oxidase (EC 1.4.3.4) [Homo sapiens MAOA, MAOB; Mus musculus Maoa, Maob]: 3-Methoxytyramine + H2O + Oxygen <=> 3-Methoxy-4-hydroxyphenylacetaldehyde + Hydrogen peroxide + Ammonia
   note: natural substrates
   ids: KEGG R04890
- monoamine oxidase (EC 1.4.3.4) [Homo sapiens MAOA, MAOB; Mus musculus Maoa, Maob]: L-Normetanephrine + H2O + Oxygen <=> 3-Methoxy-4-hydroxyphenylglycolaldehyde + Ammonia + Hydrogen peroxide
   note: natural substrates
   ids: KEGG R04893; MetaCyc RXN-10910
- glutamine N-phenylacetyltransferase (EC 2.3.1.14): L-Glutamate + 4-Hydroxyphenylacetyl-CoA <=> CoA + 4-Hydroxyphenylacetylglutamic acid
   note: natural substrates
   ids: KEGG R04776
- 4-hydroxyphenylpyruvate oxidase (EC 1.2.3.13): 2 4-hydroxyphenylpyruvate + O2 = 2 4-hydroxyphenylacetate + 2 CO2
   note: natural substrates
   ids: KEGG R00042; MetaCyc 1.2.3.13-RXN; BRENDA BR29429
- 4-hydroxyphenylpyruvate dioxygenase (EC 1.13.11.27) [Homo sapiens HPD; Mus musculus Hpd; Arabidopsis thaliana HPD]: 4-hydroxyphenylpyruvate + O2 = homogentisate + CO2
   note: multi-step reaction; natural substrates, multi-step reaction
   ids: KEGG R02521; MetaCyc 4-HYDROXYPHENYLPYRUVATE-DIOXYGENASE-RXN; SABIO-RK 2446; BRENDA BR37066
- branched-chain-2-oxoacid decarboxylase (EC 4.1.1.72) [Saccharomyces cerevisiae S288C ARO10, PDC1, PDC5, PDC6, THI3]; indolepyruvate decarboxylase (EC 4.1.1.74) [Saccharomyces cerevisiae S288C ARO10, PDC1, PDC5, PDC6]; 4-hydroxyphenylpyruvate decarboxylase (EC 4.1.1.80) [Saccharomyces cerevisiae S288C ARO10]: 4-hydroxyphenylpyruvate = 4-hydroxyphenylacetaldehyde + CO2
   note: natural substrates
   ids: KEGG R03341; MetaCyc 4.1.1.80-RXN; BRENDA BR40592
-  (EC 1.14.18); 5,6-dihydroxyindole-2-carboxylic acid oxidase (EC 1.14.18.B1): 2 5,6-Dihydroxyindole-2-carboxylate + Oxygen <=> 2 5,6-Indolequinone-2-carboxylic acid + 2 H2O
   note: 5,6-dihydroxyindole-2-carboxylate oxidase; natural substrates
   ids: KEGG R08965; BRENDA BR52495
-  (EC SPONTANEOUS): Dopaquinone <=> 2-Carboxy-2,3-dihydro-5,6-dihydroxyindole
   note: spontaneous; natural substrates
   ids: KEGG R02962; MetaCyc RXN-8483
- tyrosinase (EC 1.14.18.1) [Homo sapiens TYR; Mus musculus Tyr]: 2 5,6-Dihydroxyindole + Oxygen <=> 2 Indole-5,6-quinone + 2 H2O
   note: Ref:1. Meth Enzymol 1987; 142: 165-169; natural substrates
   ids: KEGG R04884; BRENDA BS395987
- aryl-aldehyde dehydrogenase (EC 1.2.1.29); aldehyde dehydrogenase (NAD+) (EC 1.2.1.3) [Homo sapiens ALDH1A1, ALDH1B1, ALDH3A2, ALDH3B2, ALDH7A1, ALDH9A1, ALDH2; Mus musculus Aldh1a1, Aldh1a7, Aldh1b1, Aldh3a2, Aldh3b2, Aldh3b3, Aldh7a1, Aldh9a1, Aldh2; Saccharomyces cerevisiae S288C ALD2, ALD3, HFD1; Arabidopsis thaliana ALDH22A1, ALDH2B4, ALDH2B7, ALDH2C4, ALDH3F1, ALDH3H1, ALDH3I1, ALDH7B4; Bacillus subtilis subsp. subtilis str. 168 ywdH, aldX, dhaS, aldY]; phenylacetaldehyde dehydrogenase (EC 1.2.1.39) [Escherichia coli K-12 feaB]; 4-trimethylammoniobutyraldehyde dehydrogenase (EC 1.2.1.47) [Homo sapiens ALDH9A1; Mus musculus Aldh9a1; Arabidopsis thaliana ALDH10A8, ALDH10A9]; aldehyde dehydrogenase [NAD(P)+] (EC 1.2.1.5) [Homo sapiens ALDH3A1, ALDH3B1; Mus musculus Aldh3a1, Aldh3b1; Saccharomyces cerevisiae S288C ALD4]: 3,4-dihydroxyphenylacetaldehyde + NAD+ + H2O = 3,4-dihydroxyphenylacetate + NADH + H+
   note: NADP+ (see R03302); natural substrates
   ids: KEGG R03300; MetaCyc RXN6666-5; SABIO-RK 3118; BRENDA BS231527
- aldehyde dehydrogenase [NAD(P)+] (EC 1.2.1.5) [Homo sapiens ALDH3A1, ALDH3B1; Mus musculus Aldh3a1, Aldh3b1; Saccharomyces cerevisiae S288C ALD4]: 3,4-Dihydroxyphenylacetaldehyde + NADP+ + H2O <=> 3,4-Dihydroxyphenylacetate + NADPH + H+
   note: NAD+ (see R03300); natural substrates
   ids: KEGG R03302
- 3,4-dihydroxyphenylalanine reductive deaminase (EC 4.3.1.22): 3,4-dihydroxy-L-phenylalanine + NADH + H+ = 3,4-dihydroxyphenylpropanoate + NAD+ + NH3
   note: natural substrates
   ids: KEGG R08846; MetaCyc 4.3.1.22-RXN; BRENDA BR48857
- tyrosinase (EC 1.14.18.1) [Homo sapiens TYR; Mus musculus Tyr];  (EC 1.10.3); catechol oxidase (EC 1.10.3.1): Oxygen + 2 3,4-Dihydroxy-L-phenylalanine <=> 2 Dopaquinone + 2 H2O
   note: natural substrates
   ids: KEGG R00045; MetaCyc RXN-13061; SABIO-RK 635,7344; BRENDA BR50167,BS289494
-  (EC 4.2.1): 2-Hydroxyhepta-2,4-dienedioate + H2O <=> 2,4-Dihydroxyhept-2-enedioate
   note: natural substrates
   ids: KEGG R06897
- aldehyde dehydrogenase [NAD(P)+] (EC 1.2.1.5) [Homo sapiens ALDH3A1, ALDH3B1; Mus musculus Aldh3a1, Aldh3b1; Saccharomyces cerevisiae S288C ALD4]: 3,4-Dihydroxymandelaldehyde + NADP+ + H2O <=> 3,4-Dihydroxymandelate + NADPH + H+
   note: see R04882 (NADH); natural substrates
   ids: KEGG R04883
- aldehyde oxidase (EC 1.2.3.1) [Homo sapiens AOX1; Mus musculus Aox1, Aox2, Aox3, Aox4; Arabidopsis thaliana AAO4, GLOX1]: 2,5-Dihydroxybenzoate + Hydrogen peroxide <=> Gentisate aldehyde + Oxygen + H2O
   note: natural substrates
   ids: KEGG R02657
- aldehyde dehydrogenase [NAD(P)+] (EC 1.2.1.5) [Homo sapiens ALDH3A1, ALDH3B1; Mus musculus Aldh3a1, Aldh3b1; Saccharomyces cerevisiae S288C ALD4]: 3-Methoxy-4-hydroxyphenylglycolaldehyde + NADP+ + H2O <=> 3-Methoxy-4-hydroxymandelate + NADPH + H+
   note: see R04891 (NADH); natural substrates
   ids: KEGG R04892
- no enzyme assigned: Cysteinyldopa <=> Phaeomelanin
   note: unclear reaction; natural substrates
   ids: KEGG R08849
- tyrosine decarboxylase (EC 4.1.1.25) [Arabidopsis thaliana TYRDC]; aromatic-L-amino-acid decarboxylase (EC 4.1.1.28) [Homo sapiens DDC; Mus musculus Ddc]: L-tyrosine = tyramine + CO2
   note: natural substrates
   ids: KEGG R00736; MetaCyc TYROSINE-DECARBOXYLASE-RXN; SABIO-RK 1099; BRENDA BR286
- tyrosine 2,3-aminomutase (EC 5.4.3.6): L-tyrosine = 3-amino-3-(4-hydroxyphenyl)propanoate
   note: natural substrates
   ids: KEGG R00739; MetaCyc TYROSINE-23-AMINOMUTASE-RXN; SABIO-RK 1101; BRENDA BR30
- tyrosine phenol-lyase (EC 4.1.99.2): L-tyrosine + H2O = phenol + pyruvate + NH3
   note: natural substrates
   ids: KEGG R00728; MetaCyc TYROSINE-PHENOL-LYASE-RXN; BRENDA BR3380
- tyrosine ammonia-lyase (EC 4.3.1.23); phenylalanine ammonia-lyase (EC 4.3.1.24) [Arabidopsis thaliana PAL1, PAL2, PAL3, PAL4]; phenylalanine/tyrosine ammonia-lyase (EC 4.3.1.25); tyrosine 2,3-aminomutase (EC 5.4.3.6): L-tyrosine = trans-p-hydroxycinnamate + NH3
   note: natural substrates
   ids: KEGG R00737; MetaCyc RXN-9697; SABIO-RK 1100; BRENDA BR48920
- no enzyme assigned; catechol oxidase (EC 1.10.3.1); L-tyrosine peroxygenase (EC 1.11.2.6); tyrosinase (EC 1.14.18.1) [Homo sapiens TYR; Mus musculus Tyr]: L-tyrosine + H2O2 = L-dopa + H2O
   note: natural substrates
   ids: KEGG R00031,R00731; MetaCyc RXN-21208,RXN-5861; SABIO-RK 1094,622; BRENDA BR50166,BR53064
- alanine-oxo-acid transaminase (EC 2.6.1.12); alanine-glyoxylate transaminase (EC 2.6.1.44) [Homo sapiens AGXT, AGXT2; Mus musculus Agxt, Agxt2; Saccharomyces cerevisiae S288C AGX1; Arabidopsis thaliana AGT2, AGT3, At3g08860, GGAT1, GGAT2, AGT1]; tyrosine transaminase (EC 2.6.1.5) [Homo sapiens TAT; Mus musculus Tat; Arabidopsis thaliana ISS1, TAT]; serine-pyruvate transaminase (EC 2.6.1.51) [Homo sapiens AGXT; Mus musculus Agxt; Arabidopsis thaliana AGT1]; phenylalanine(histidine) transaminase (EC 2.6.1.58): L-tyrosine + pyruvate = 3-(4-hydroxyphenyl)-2-oxopropanoate + L-alanine
   note: natural substrates
   ids: KEGG R09254; MetaCyc RXN3O-4157; SABIO-RK 9834; BRENDA BS353950
- tyrosinase (EC 1.14.18.1) [Homo sapiens TYR; Mus musculus Tyr]; catechol oxidase (EC 1.10.3.1): L-tyrosine + L-dopa + O2 = L-dopa + dopaquinone + H2O
   note: natural substrates
   ids: KEGG R02078; BRENDA BS386549
- aldehyde dehydrogenase (NAD+) (EC 1.2.1.3) [Homo sapiens ALDH1A1, ALDH1B1, ALDH3A2, ALDH3B2, ALDH7A1, ALDH9A1, ALDH2; Mus musculus Aldh1a1, Aldh1a7, Aldh1b1, Aldh3a2, Aldh3b2, Aldh3b3, Aldh7a1, Aldh9a1, Aldh2; Saccharomyces cerevisiae S288C ALD2, ALD3, HFD1; Arabidopsis thaliana ALDH22A1, ALDH2B4, ALDH2B7, ALDH2C4, ALDH3F1, ALDH3H1, ALDH3I1, ALDH7B4; Bacillus subtilis subsp. subtilis str. 168 ywdH, aldX, dhaS, aldY]; aldehyde dehydrogenase [NAD(P)+] (EC 1.2.1.5) [Homo sapiens ALDH3A1, ALDH3B1; Mus musculus Aldh3a1, Aldh3b1; Saccharomyces cerevisiae S288C ALD4]: 3-methoxy-4-hydroxyphenylacetaldehyde + NAD+ + H2O = 3-methoxy-4-hydroxyphenylacetate + NADH + H+
   note: see R04889 (NADPH); natural substrates
   ids: KEGG R04888; BRENDA BS231583
- aldehyde dehydrogenase [NAD(P)+] (EC 1.2.1.5) [Homo sapiens ALDH3A1, ALDH3B1; Mus musculus Aldh3a1, Aldh3b1; Saccharomyces cerevisiae S288C ALD4]: 3-Methoxy-4-hydroxyphenylacetaldehyde + NADP+ + H2O <=> Homovanillate + NADPH + H+
   note: see R04888 (NADPH); natural substrates
   ids: KEGG R04889
- 4-hydroxyphenylacetate 1-monooxygenase (EC 1.14.13.18): 4-hydroxyphenylacetate + NADPH + H+ + O2 = homogentisate + NADP+ + H2O
   note: multi-step reaction   NADH (see R02514); natural substrates, multi-step reaction
   ids: KEGG R02516; MetaCyc 1.14.13.18-RXN; BRENDA BR33652
- 4-hydroxyphenylacetate 1-monooxygenase (EC 1.14.13.18): 4-hydroxyphenylacetate + NADH + H+ + O2 = homogentisate + NAD+ + H2O
   note: multi-step reaction   NADPH (see R02516); natural substrates, multi-step reaction
   ids: KEGG R02514; MetaCyc 1.14.13.18-RXN_WOP; BRENDA BR33652_WOP
- 4-chlorophenylacetate 3,4-dioxygenase (EC 1.14.12.9); 4-hydroxyphenylacetate 3-monooxygenase (EC 1.14.14.9) [Bacillus subtilis subsp. subtilis str. 168 yoaI]: 4-hydroxyphenylacetate + NADH + O2 = 3,4-dihydroxyphenylacetate + NAD+ + H2O
   note: natural substrates
   ids: KEGG R02698; BRENDA BS288372
-  (EC 6.2.1); phenylacetate-CoA ligase (EC 6.2.1.30) [Escherichia coli K-12 paaK]: ATP + 4-hydroxyphenylacetate + CoA = AMP + diphosphate + 4-hydroxyphenylacetyl-CoA
   note: natural substrates
   ids: KEGG R02699; BRENDA BS400041
- homogentisate 1,2-dioxygenase (EC 1.13.11.5) [Homo sapiens HGD; Mus musculus Hgd; Arabidopsis thaliana HGO]: homogentisate + O2 = 4-maleylacetoacetate
   note: natural substrates
   ids: KEGG R02519; MetaCyc HOMOGENTISATE-12-DIOXYGENASE-RXN; SABIO-RK 2444; BRENDA BR40469
-  (EC 4.1.1): Homogentisate + Oxygen + NADPH <=> Gentisate aldehyde + CO2 + NADP+ + H+ + H2O
   note: gentisate aldehyde synthase   incomplete reaction   see R02520; natural substrates
   ids: KEGG R02518
-  (EC 1.13.12): Homogentisate + Oxygen <=> Gentisate aldehyde + CO2 + H2O
   note: natural substrates
   ids: KEGG R02520
- aryl-aldehyde dehydrogenase (EC 1.2.1.29); aldehyde dehydrogenase (NAD+) (EC 1.2.1.3) [Homo sapiens ALDH1A1, ALDH1B1, ALDH3A2, ALDH3B2, ALDH7A1, ALDH9A1, ALDH2; Mus musculus Aldh1a1, Aldh1a7, Aldh1b1, Aldh3a2, Aldh3b2, Aldh3b3, Aldh7a1, Aldh9a1, Aldh2; Saccharomyces cerevisiae S288C ALD2, ALD3, HFD1; Arabidopsis thaliana ALDH22A1, ALDH2B4, ALDH2B7, ALDH2C4, ALDH3F1, ALDH3H1, ALDH3I1, ALDH7B4; Bacillus subtilis subsp. subtilis str. 168 ywdH, aldX, dhaS, aldY]; phenylacetaldehyde dehydrogenase (EC 1.2.1.39) [Escherichia coli K-12 feaB]; aldehyde dehydrogenase [NAD(P)+] (EC 1.2.1.5) [Homo sapiens ALDH3A1, ALDH3B1; Mus musculus Aldh3a1, Aldh3b1; Saccharomyces cerevisiae S288C ALD4]; 4-hydroxyphenylacetaldehyde dehydrogenase (EC 1.2.1.53): 4-hydroxyphenylacetaldehyde + NAD+ + H2O = 4-hydroxyphenylacetate + NADH + H+
   note: see R02697 (NADPH); natural substrates
   ids: KEGG R02695; MetaCyc 1.2.1.53-RXN; BRENDA BR29412
- alcohol dehydrogenase (EC 1.1.1.1) [Homo sapiens ADH1A, ADH1B, ADH1C, ADH6, ADH7, ADH5; Mus musculus Adh1, Adh7, Adh5; Saccharomyces cerevisiae S288C ADH1, ADH2, ADH3, ADH4, ADH5, SFA1; Escherichia coli K-12 yiaY, adhE, adhP, eutG, frmA; Arabidopsis thaliana ADH1, At1g22430, At1g22440, At1g32780, At1g64710, At4g22110, At5g24760, At5g42250, ADH2]; aldose reductase (EC 1.1.1.21) [Homo sapiens AKR1B1; Mus musculus Akr1b7, Akr1b8, Akr1b1; Saccharomyces cerevisiae S288C GRE3]; aryl-alcohol dehydrogenase (EC 1.1.1.90) [Homo sapiens ADH1B, ADH1C]: 4-hydroxyphenylacetaldehyde + NADH = 4-hydroxyphenylethyl alcohol + NAD+
   note: natural substrates
   ids: KEGG R04304; MetaCyc RXN3O-4113; BRENDA BS187748_WOP
- aldehyde dehydrogenase [NAD(P)+] (EC 1.2.1.5) [Homo sapiens ALDH3A1, ALDH3B1; Mus musculus Aldh3a1, Aldh3b1; Saccharomyces cerevisiae S288C ALD4]: 4-Hydroxyphenylacetaldehyde + NADP+ + H2O <=> 4-Hydroxyphenylacetate + NADPH + H+
   note: see R02695 (NADH); natural substrates
   ids: KEGG R02697
- no enzyme assigned: 5,6-Indolequinone-2-carboxylic acid <=> Eumelanin
   note: natural substrates
   ids: KEGG R06612
- no enzyme assigned: Indole-5,6-quinone + Oxygen <=> Eumelanin + H2O
   note: natural substrates
   ids: KEGG R04886
- no enzyme assigned: 3,4-Dihydroxyphenylpropanoate <=> (R)-3-(3,4-Dihydroxyphenyl)lactate
   note: unclear reaction; natural substrates
   ids: KEGG R08847
- aryl-aldehyde dehydrogenase (EC 1.2.1.29): Gentisate aldehyde + NAD+ + H2O <=> 2,5-Dihydroxybenzoate + NADH + H+
   note: natural substrates
   ids: KEGG R02655; BRENDA BS189184
-  (EC 1.4.3); putrescine oxidase (EC 1.4.3.10); primary-amine oxidase (EC 1.4.3.21) [Homo sapiens AOC2, AOC3, MAOA, MAOB; Mus musculus Aoc2, Aoc3, Maoa, Maob; Escherichia coli K-12 tynA; Arabidopsis thaliana At1g31672, AO1, CuAOalpha2, CuAOalpha3, CuAOgamma1, CuAOgamma2, CuAOzeta]; diamine oxidase (EC 1.4.3.22) [Homo sapiens AOC1; Mus musculus Aoc1]; monoamine oxidase (EC 1.4.3.4) [Homo sapiens MAOA, MAOB; Mus musculus Maoa, Maob]; aralkylamine dehydrogenase (azurin) (EC 1.4.9.2): tyramine + H2O + O2 = 4-hydroxyphenylethanal + NH3 + H2O2
   note: natural substrates
   ids: KEGG R02382; MetaCyc RXN-5821; SABIO-RK 2326; BRENDA BS259130
- histidine decarboxylase (EC 4.1.1.22) [Homo sapiens HDC; Mus musculus Hdc]; tyrosine decarboxylase (EC 4.1.1.25) [Arabidopsis thaliana TYRDC]; aromatic-L-amino-acid decarboxylase (EC 4.1.1.28) [Homo sapiens DDC; Mus musculus Ddc]; phenylalanine decarboxylase (EC 4.1.1.53): L-dopa = dopamine + CO2
   note: natural substrates
   ids: KEGG R02080; MetaCyc RXN66-221; SABIO-RK 2090; BRENDA BR287
-  (EC 1.13.11); stizolobate synthase (EC 1.13.11.29) [Escherichia coli K-12 ygiD]: L-dopa + O2 = 4-(L-alanin-3-yl)-2-hydroxy-cis,cis-muconate 6-semialdehyde
   note: subsequently R04598 or R04599; natural substrates
   ids: KEGG R02075,R08836; MetaCyc RXN-8460; BRENDA BR37128
- stizolobinate synthase (EC 1.13.11.30): L-dopa + O2 = 5-(L-alanin-3-yl)-2-hydroxy-cis,cis-muconate 6-semialdehyde
   note: subsequently R04600 or R04601; natural substrates
   ids: KEGG R02076; MetaCyc STIZOLOBINATE-SYNTHASE-RXN; BRENDA BR37131
- 3,4-dihydroxyphenylalanine oxidative deaminase (EC 1.13.12.15): 2 L-dopa + O2 = 2 3,4-dihydroxyphenylpyruvate + 2 NH3
   note: natural substrates
   ids: KEGG R08920; MetaCyc RXN-9773; BRENDA BR48962
- maleylacetoacetate isomerase (EC 5.2.1.2) [Homo sapiens GSTZ1; Mus musculus Gstz1]: 4-Maleylacetoacetate = 4-fumarylacetoacetate
   note: natural substrates
   ids: KEGG R03181; MetaCyc MALEYLACETOACETATE-ISOMERASE-RXN; BRENDA BR211
- hydroxyphenylpyruvate reductase (EC 1.1.1.237) [Escherichia coli K-12 hcxB]; D-lactate dehydrogenase (EC 1.1.1.28) [Escherichia coli K-12 ldhA]: (R)-3-(3,4-dihydroxyphenyl)lactate + NAD+ = 3-(3,4-dihydroxyphenyl)pyruvate + NADH + H+
   note: natural substrates
   ids: KEGG R03373; MetaCyc RXN-7632_WOP; BRENDA BR52505_WOP
- o-pyrocatechuate decarboxylase (EC 4.1.1.46); gentisate decarboxylase (EC 4.1.1.62): 2,5-dihydroxybenzoate = hydroquinone + CO2
   note: natural substrates
   ids: KEGG R02489; MetaCyc GENTISATE-DECARBOXYLASE-RXN; BRENDA BR323
- gentisate 1,2-dioxygenase (EC 1.13.11.4); 5-aminosalicylate 1,2-dioxygenase (EC 1.13.11.86): 2,5-dihydroxybenzoate + O2 = maleylpyruvate
   note: natural substrates
   ids: KEGG R02656; MetaCyc GENTISATE-12-DIOXYGENASE-RXN; SABIO-RK 2552; BRENDA BR36757
- no enzyme assigned; stizolobate synthase (EC 1.13.11.29) [Escherichia coli K-12 ygiD]: 4-(L-alanin-3-yl)-2-hydroxy-cis,cis-muconate 6-semialdehyde + NADP+ = stizolobate + NADPH + H+
   note: possibly two-step reaction   following after R02075; natural substrates
   ids: KEGG R04599; MetaCyc RXN-12858; BRENDA BS451231
- stizolobinate synthase (EC 1.13.11.30): 5-(L-alanin-3-yl)-2-hydroxy-cis,cis-muconate 6-semialdehyde + NADP+ = stizolobinate + NADPH + H+
   note: possibly two-step reaction   following after R02076; natural substrates
   ids: KEGG R04601; BRENDA BS451232
- fumarylacetoacetase (EC 3.7.1.2) [Homo sapiens FAH; Mus musculus Fah; Arabidopsis thaliana FAH]: 4-fumarylacetoacetate + H2O = acetoacetate + fumarate
   note: natural substrates
   ids: KEGG R01364; MetaCyc FUMARYLACETOACETASE-RXN; BRENDA BR29548
- no enzyme assigned; stizolobate synthase (EC 1.13.11.29) [Escherichia coli K-12 ygiD]: Stizolobate + NADH + H+ <=> 4-(L-Alanin-3-yl)-2-hydroxy-cis,cis-muconate 6-semialdehyde + NAD+
   note: possibly two-step reaction   following after R02075; natural substrates
   ids: KEGG R04598; MetaCyc RXN-12858_WOP
- stizolobinate synthase (EC 1.13.11.30): Stizolobinate + NADH + H+ <=> 5-(L-Alanin-3-yl)-2-hydroxy-cis,cis-muconate 6-semialdehyde + NAD+
   note: possibly two-step reaction   following after R02076; natural substrates
   ids: KEGG R04600
Gene names in square brackets are Swiss-Prot proteins with that EC number.

Pathway: Tyrosine metabolism (KEGG pathway; reactions matched in BKMS-react)